Kinase: PRKAG2 (protein kinase AMP-activated non-catalytic subunit gamma 2)
Species: Homo sapiens
Database: PhosphoSitePlus kinase-substrate dataset
Notation: residue and position, then seven residues on each side, with modifiable residues in lower case

Substrates (7):
- NEDD4L (NEDD4 like E3 ubiquitin protein ligase): S795 VDLKPNGsEIMVTNE in HECT (in vivo)
- PDHA1 (pyruvate dehydrogenase E1 subunit alpha 1): S314 IQEVRSksDPIMLLk in E1_dh (in vitro); S295 RyHGHsMsDPGVsyR in E1_dh (in vitro)
- RRN3 (RNA polymerase I transcription factor RRN3): S635 DTHFRsPssSVGsPP (in vivo)
- SKP2 (S-phase kinase associated protein 2): S256 QTLLSSCsRLDELNL (in vitro)
- SRSF1 (serine and arginine rich splicing factor 1): S133 SGLPPSGsWQDLkDH in RRM_1 (in vivo)
- STIM1 (stromal interaction molecule 1): S521 RDLtHsDsEssLHMs (in vitro); S257 GLHRAEQsLHDLQER (in vitro)
- TP53BP1 (tumor protein p53 binding protein 1): S1317 SSLHRtssGtsLSAM (in vitro)
